Olfr1487 (MGI:MGI:3031321)
Organism: Mus musculus
Type: Gene Ontology causal activity model

Annotated activities:
- Or5b123 acts causally upstream of or within G protein-coupled receptor signaling pathway [sequence alignment: PMID 14611657]
- Or5b123 acts causally upstream of or within sensory perception of smell [sequence alignment: PMID 14611657]
- Or5b123 has olfactory receptor activity [sequence alignment: PMID 14611657]
Other statements:
- Or5b123 (located in membrane) [sequence alignment: PMID 14611657]